GRHPR (Homo sapiens): relations recorded in Recon X
Pathway Commons derived these pairs by rule from the database's reactions. Any PMIDs belong to those reactions, and may not test the pair.

GRHPR catalyses a step that follows the step catalysed by CAD [PMID 2689175, 6469715, 9038835, 10347152].
GRHPR catalyses a step that precedes the step catalysed by ACOT2 [PMID 216417, 2537226, 2689175, 6252205, 9038835, 16753811]; ACOT4 [PMID 216417, 2537226, 2689175, 6252205, 9038835, 16753811]; ACOT7 [PMID 216417, 2537226, 2689175, 6252205, 9038835, 16753811]; BAAT [PMID 216417, 2537226, 2689175, 6252205, 9038835, 16753811]; EGFL8 [PMID 216417, 2537226, 2689175, 6252205, 9038835, 16753811]; ESPN [PMID 216417, 2537226, 2689175, 6252205, 9038835, 16753811]; PPT1 [PMID 216417, 2537226, 2689175, 6252205, 9038835, 16753811]; PPT2 [PMID 216417, 2537226, 2689175, 6252205, 9038835, 16753811].
GRHPR controls consumption of 3-hydroxypyruvate [PMID 2689175, 9038835]; glyoxylate [PMID 1252411, 2689175, 15240345].
GRHPR controls production of D-glycerate [PMID 2689175, 9038835]; glycolate [PMID 1252411, 2689175, 10484776, 10524214, 15240345].